Chlorophyll biosynthesis (light-independent) in Pyropia yezoensis (Susabi-nori) (Porphyra yezoensis)

Class: Porphyrin-containing compound metabolism

Member: Magnesium-protoporphyrin IX monomethyl ester [oxidative] cyclase, gene acsF, UniProt Q1XDK9, EC 1.14.13.81
  Mg-protoporphyrin IX 13-monomethyl ester + 3 NADPH + 3 O2 + 2 H(+) = 3,8-divinyl protochlorophyllide a + 3 NADP(+) + 5 H2O [RHEA:33235]
  Cofactors: Fe cation
  Location: Plastid, chloroplast
  Evidence for the pathway: by sequence model
Member: Light-independent protochlorophyllide reductase subunit B, gene chlB, UniProt Q1XDK8, EC 1.3.7.7
  chlorophyllide a + oxidized 2[4Fe-4S]-[ferredoxin] + 2 ADP + 2 phosphate = protochlorophyllide a + reduced 2[4Fe-4S]-[ferredoxin] + 2 ATP + 2 H2O [RHEA:28202]
  Cofactors: [4Fe-4S] cluster
  Location: Plastid, chloroplast
  Evidence for the pathway: by sequence model
Member: Light-independent protochlorophyllide reductase iron-sulfur ATP-binding protein, gene chlL, UniProt Q1XDV0, EC 1.3.7.7
  chlorophyllide a + oxidized 2[4Fe-4S]-[ferredoxin] + 2 ADP + 2 phosphate = protochlorophyllide a + reduced 2[4Fe-4S]-[ferredoxin] + 2 ATP + 2 H2O [RHEA:28202]
  Cofactors: [4Fe-4S] cluster
  Location: Plastid, chloroplast
  Evidence for the pathway: by sequence model
Member: Light-independent protochlorophyllide reductase subunit N, gene chlN, UniProt Q1XDU9, EC 1.3.7.7
  chlorophyllide a + oxidized 2[4Fe-4S]-[ferredoxin] + 2 ADP + 2 phosphate = protochlorophyllide a + reduced 2[4Fe-4S]-[ferredoxin] + 2 ATP + 2 H2O [RHEA:28202]
  Cofactors: [4Fe-4S] cluster
  Location: Plastid, chloroplast
  Function: Component of the dark-operative protochlorophyllide reductase (DPOR) that uses Mg-ATP and reduced ferredoxin to reduce ring D of protochlorophyllide (Pchlide) to form chlorophyllide a (Chlide). This reaction is light-independent. The NB-protein (ChlN-ChlB) is the catalytic component of the complex.
  Evidence for the pathway: by sequence model
